assimilatory sulfate reduction III

Organisms with evidence: Archaeoglobus fulgidus, Arabidopsis thaliana, Escherichia coli str. K-12 substr. MG1655, Homo sapiens, Saccharomyces cerevisiae, endosymbiont of Riftia pachyptila, Ensifer meliloti, Allochromatium vinosum
Source: MetaCyc

Identifier: PWY-6683
Synonyms: sulfur metabolism; sulfur assimilation
Pathway class: Assimilatory Sulfate Reduction
Linked pathways: hydrogen sulfide -> L-cysteine biosynthesis I
Expected taxonomic range: Bacteria
Key reactions: phosphoadenylyl-sulfate reductase

Reaction steps:
1. H+ + sulfate + ATP <=> adenosine 5'-phosphosulfate + diphosphate (EC 2.7.7.4; SULFATE-ADENYLYLTRANS-RXN)
   enzyme: sulfate adenylyltransferase [Archaeoglobus fulgidus], encoded by sat (AF_1667); cofactors: Zn2+
   enzyme: sulfate adenylyltransferase [Arabidopsis thaliana], encoded by APS2 (At1g19920), APS1 (At3g22890); located in chloroplast
   enzyme: sulfate adenylyltransferase [Escherichia coli], encoded by cysD (b2752) + cysN (b2751); located in cytosol
   enzyme: sulfate adenylyltransferase [Homo sapiens], encoded by PAPSS1 (O43252), PAPSS2 (O95340)
   enzyme: sulfate adenylyltransferase [Saccharomyces cerevisiae], encoded by met3 (YJR010W); cofactors: Mg2+; inhibited by AMP (competitive), adenosine 5'-phosphosulfate (allosteric), hydrogen sulfide
   enzyme: sulfate adenylyltransferase, gene not recorded; cofactors: Zn2+, Co2+
   enzyme: sulfate adenylyltransferase [Arabidopsis thaliana], encoded by APS3 (At4g14680)
   enzyme: sulfate adenylyltransferase [endosymbiont of Riftia pachyptila], encoded by sat (Q54506)
   enzyme: ATP sulfurylase [Arabidopsis thaliana], encoded by APS4 (At5g43780)
   enzyme: sulfate adenylyltransferase, gene not recorded (protein sulfate adenylyltransferase large subunit + sulfate adenylyltransferase small subunit)
   enzyme: sulfate adenylyltransferase [Sinorhizobium meliloti], encoded by cysD (R00943) + cysN (R01111)
   enzyme: sulfate adenylyltransferase [Allochromatium vinosum], encoded by sat (Alvin_1118), cysD (D3RNJ5), cysN (D3RNJ6)
2. adenosine 5'-phosphosulfate + a reduced thioredoxin => sulfite + AMP + an oxidized thioredoxin + 2 H+ (EC 1.8.4.10; RXN-12019)
   enzyme: phosphoadenylyl-sulfate reductase [Sinorhizobium meliloti], encoded by cysH (R00944)
3. sulfite + 3 NADPH + 5 H+ => hydrogen sulfide + 3 NADP+ + 3 H2O (EC 1.8.1.2; SULFITE-REDUCT-RXN)
   enzyme: assimilatory sulfite reductase (NADPH) [Saccharomyces cerevisiae], encoded by MET10 (YFR030W); cofactors: FAD, FMN, siroheme, an iron-sulfur cluster; inhibited by NADP+ (competitive), hydrogen sulfide (noncompetitive)
   enzyme: assimilatory sulfite reductase (NADPH) [Escherichia coli], encoded by cysJ (b2764) + cysI (b2763); cofactors: a [4Fe-4S] iron-sulfur cluster, FAD, FMN, siroheme; inhibited by NADP+ (competitive), p-chloromercuriphenylsulfonate, Co2+, arsenite (competitive), hydrogen cyanide (competitive); located in cytosol
   enzyme: assimilatory sulfite reductase (NADPH) [Saccharomyces cerevisiae], encoded by MET5

Genes (15): sat, APS2, cysD, cysN, PAPSS1, APS1, PAPSS2, met3, APS3, APS4, cysH, MET10, cysJ, cysI, MET5
